A KEGG ortholog group

Reactions catalysed:
Acetyl-CoA + Malonyl-[acyl-carrier protein] <=> Acetoacetyl-[acp] + CoA + CO2 (R10707)

Pathways:
Fatty acid biosynthesis (map00061)
Metabolic pathways (map01100)
Fatty acid metabolism (map01212)

Modules:
Fatty acid biosynthesis, initiation (M00082)

Functional classification:
KEGG Orthology (KO) > Brite Hierarchies > Protein families: metabolism > Lipid biosynthesis proteins
Enzymes > 2. Transferases > 2.3  Acyltransferases > 2.3.1  Transferring groups other than aminoacyl groups > 2.3.1.180  beta-ketoacyl-[acyl-carrier-protein] synthase III
Lipid biosynthesis proteins > Fatty acid synthase > Component type

Name of this ortholog: acetoacetyl-[acyl-carrier protein] synthase
KEGG ortholog K18473
Symbol: fabY
EC: 2.3.1.180

Genes in model organisms:
Pseudomonas aeruginosa PAO1: PA5174

Cross-references:
COG: COG0304
GO: 0033818

References:
Yuan Y et al. Fatty acid biosynthesis in Pseudomonas aeruginosa is initiated by the FabY class of beta-ketoacyl acyl carrier protein synthases. J Bacteriol 194:5171-84 (2012) doi:10.1128/JB.00792-12
